lipopolysaccharide, Escherichia coli O111 B4 (part 2 of 12)
Mus musculus, Comparative Toxicogenomics Database, MeSH C440499

- [lipopolysaccharide, Escherichia coli O111 B4 co-treated with Okadaic Acid co-treated with Fingolimod Hydrochloride] results in increased expression of and results in increased secretion of CCL2 protein (PMID 33069748)
- [lipopolysaccharide, Escherichia coli O111 B4 co-treated with Okadaic Acid] results in increased expression of and results in increased secretion of CCL2 protein (PMID 33069748)
- lipopolysaccharide, Escherichia coli O111 B4 results in increased expression of and results in increased secretion of CCL2 protein (PMID 33069748)
- LRCH4 protein promotes the reaction [lipopolysaccharide, Escherichia coli O111 B4 results in increased expression of CCL2 mRNA] (PMID 30523158)
- MYD88 protein affects the reaction [lipopolysaccharide, Escherichia coli O111 B4 results in increased secretion of CCL2 protein] (PMID 22341560)
- N'-(3,4-dihydroxybenzylidene)-3-hydroxy-2-naphthahydrazide inhibits the reaction [lipopolysaccharide, Escherichia coli O111 B4 results in increased secretion of CCL2 protein] (PMID 22341560)
- [PGF protein affects the reaction [FLT1 protein mutant form results in increased susceptibility to lipopolysaccharide, Escherichia coli O111 B4]] which affects the expression of CCL2 mRNA (PMID 39233289)
- TICAM2 protein affects the reaction [lipopolysaccharide, Escherichia coli O111 B4 results in increased secretion of CCL2 protein] (PMID 22341560)
- Verteporfin inhibits the reaction [lipopolysaccharide, Escherichia coli O111 B4 results in increased expression of CCL2 protein] (PMID 31812773)
- [Vinyl Chloride co-treated with lipopolysaccharide, Escherichia coli O111 B4] results in increased expression of CCL2 mRNA (PMID 34717031)
- Chloroquine inhibits the reaction [lipopolysaccharide, Escherichia coli O111 B4 results in increased secretion of CCL25 protein] (PMID 22341560)
- monodansylcadaverine inhibits the reaction [lipopolysaccharide, Escherichia coli O111 B4 results in increased secretion of CCL25 protein] (PMID 22341560)
- N'-(3,4-dihydroxybenzylidene)-3-hydroxy-2-naphthahydrazide inhibits the reaction [lipopolysaccharide, Escherichia coli O111 B4 results in increased secretion of CCL25 protein] (PMID 22341560)
- TICAM2 protein affects the reaction [lipopolysaccharide, Escherichia coli O111 B4 results in increased secretion of CCL25 protein] (PMID 22341560)
- (+)-JQ1 compound inhibits the reaction [lipopolysaccharide, Escherichia coli O111 B4 results in increased expression of CCL3 mRNA] (PMID 24799421)
- 2-(7-(3,4-dimethoxyphenyl)imidazo(1,2-c)pyrimidin-5-ylamino)nicotinamide inhibits the reaction [lipopolysaccharide, Escherichia coli O111 B4 results in increased expression of CCL4 protein] (PMID 35681471)
- (+)-JQ1 compound inhibits the reaction [lipopolysaccharide, Escherichia coli O111 B4 results in increased expression of CCL4 mRNA] (PMID 24799421)
- Chloroquine inhibits the reaction [lipopolysaccharide, Escherichia coli O111 B4 results in increased secretion of CCL5 protein] (PMID 22341560)
- CLIC4 protein promotes the reaction [lipopolysaccharide, Escherichia coli O111 B4 results in increased secretion of CCL5 protein] (PMID 21469130)
- monodansylcadaverine inhibits the reaction [lipopolysaccharide, Escherichia coli O111 B4 results in increased secretion of CCL5 protein] (PMID 22341560)
- N'-(3,4-dihydroxybenzylidene)-3-hydroxy-2-naphthahydrazide inhibits the reaction [lipopolysaccharide, Escherichia coli O111 B4 results in increased secretion of CCL5 protein] (PMID 22341560)
- TICAM2 protein affects the reaction [lipopolysaccharide, Escherichia coli O111 B4 results in increased secretion of CCL5 protein] (PMID 22341560)
- Verteporfin inhibits the reaction [lipopolysaccharide, Escherichia coli O111 B4 results in increased expression of CCL5 protein] (PMID 31812773)
- Chloroquine inhibits the reaction [lipopolysaccharide, Escherichia coli O111 B4 results in increased secretion of CCL9 protein] (PMID 22341560)
- pipoxolan inhibits the reaction [lipopolysaccharide, Escherichia coli O111 B4 results in increased expression of CD14 protein] (PMID 32677756)
- Genistein analog inhibits the reaction [lipopolysaccharide, Escherichia coli O111 B4 results in increased expression of CD80 protein] (PMID 25447760)
- GSK-J4 inhibits the reaction [lipopolysaccharide, Escherichia coli O111 B4 results in increased expression of CD80 protein] (PMID 36537648)
- IL4I1 protein inhibits the reaction [lipopolysaccharide, Escherichia coli O111 B4 results in increased expression of CD80 protein] (PMID 36537648)
- [lipopolysaccharide, Escherichia coli O111 B4 co-treated with GSK-J4] results in increased expression of CD80 protein (PMID 36537648)
- [lipopolysaccharide, Escherichia coli O111 B4 co-treated with IL4I1 protein] results in increased expression of CD80 protein (PMID 36537648)
- Quercetin inhibits the reaction [lipopolysaccharide, Escherichia coli O111 B4 results in increased expression of CD80 protein] (PMID 23353651)
- TOLLIP protein affects the reaction [Quercetin inhibits the reaction [lipopolysaccharide, Escherichia coli O111 B4 results in increased expression of CD80 protein]] (PMID 23353651)
- ethyl 6-(N-(2-chloro-4-fluorophenyl)sulfamoyl)cyclohex-1-ene-1-carboxylate inhibits the reaction [lipopolysaccharide, Escherichia coli O111 B4 results in increased expression of CD86 protein] (PMID 34516974)
- Genistein analog inhibits the reaction [lipopolysaccharide, Escherichia coli O111 B4 results in increased expression of CD86 protein] (PMID 25447760)
- harpagide inhibits the reaction [lipopolysaccharide, Escherichia coli O111 B4 results in increased expression of CD86 protein] (PMID 34516974)
- Quercetin inhibits the reaction [lipopolysaccharide, Escherichia coli O111 B4 results in increased expression of CD86 protein] (PMID 23353651)
- TOLLIP protein affects the reaction [Quercetin inhibits the reaction [lipopolysaccharide, Escherichia coli O111 B4 results in increased expression of CD86 protein]] (PMID 23353651)
- Resveratrol inhibits the reaction [lipopolysaccharide, Escherichia coli O111 B4 results in decreased expression of CDH1 protein] (PMID 25234611)
- kaempferol inhibits the reaction [lipopolysaccharide, Escherichia coli O111 B4 results in decreased expression of CDH5 protein] (PMID 38823539)
- GSK-J4 inhibits the reaction [lipopolysaccharide, Escherichia coli O111 B4 results in increased expression of CEBPB mRNA] (PMID 36537648)
- GSK-J4 inhibits the reaction [lipopolysaccharide, Escherichia coli O111 B4 results in increased expression of CEBPB protein] (PMID 36537648)
- lipopolysaccharide, Escherichia coli O111 B4 promotes the reaction [CEBPB protein binds to KDM5A gene] (PMID 36537648)
- bicyclol inhibits the reaction [lipopolysaccharide, Escherichia coli O111 B4 results in decreased phosphorylation of CHUK protein] (PMID 38735591)
- isoliquiritigenin inhibits the reaction [lipopolysaccharide, Escherichia coli O111 B4 results in increased phosphorylation of CHUK protein] (PMID 18295200)
- Anisomycin inhibits the reaction [TES protein inhibits the reaction [lipopolysaccharide, Escherichia coli O111 B4 results in decreased expression of CLDN1 protein]] (PMID 39237074)
- Dexamethasone inhibits the reaction [lipopolysaccharide, Escherichia coli O111 B4 results in increased expression of CLDN1 protein] (PMID 38729284)
- forsythiaside inhibits the reaction [lipopolysaccharide, Escherichia coli O111 B4 results in increased expression of CLDN1 protein] (PMID 38729284)
- TES protein inhibits the reaction [lipopolysaccharide, Escherichia coli O111 B4 results in decreased expression of CLDN1 protein] (PMID 39237074)
- Dexamethasone inhibits the reaction [lipopolysaccharide, Escherichia coli O111 B4 results in decreased expression of CLDN3 protein] (PMID 38729284)
- forsythiaside inhibits the reaction [lipopolysaccharide, Escherichia coli O111 B4 results in decreased expression of CLDN3 protein] (PMID 38729284)
- CLIC4 protein inhibits the reaction [lipopolysaccharide, Escherichia coli O111 B4 results in increased phosphorylation of IRF3 protein] (PMID 21469130)
- CLIC4 protein promotes the reaction [lipopolysaccharide, Escherichia coli O111 B4 results in increased secretion of IL6 protein] (PMID 21469130)
- Verteporfin inhibits the reaction [lipopolysaccharide, Escherichia coli O111 B4 results in increased expression of CMA1 protein] (PMID 31812773)
- tetrahydrocannabivarin 9 inhibits the reaction [lipopolysaccharide, Escherichia coli O111 B4 results in increased expression of CNR1 mRNA] (PMID 27498155)
- LRCH4 protein promotes the reaction [lipopolysaccharide, Escherichia coli O111 B4 results in increased expression of CSF2 mRNA] (PMID 30523158)
- LRCH4 protein promotes the reaction [lipopolysaccharide, Escherichia coli O111 B4 results in increased expression of CSF3 mRNA] (PMID 30523158)
- LRCH4 protein promotes the reaction [lipopolysaccharide, Escherichia coli O111 B4 results in increased expression of CSF3 protein] (PMID 30523158)
- Verteporfin inhibits the reaction [lipopolysaccharide, Escherichia coli O111 B4 results in increased expression of CSF3 protein] (PMID 31812773)
- 2-(7-(3,4-dimethoxyphenyl)imidazo(1,2-c)pyrimidin-5-ylamino)nicotinamide inhibits the reaction [lipopolysaccharide, Escherichia coli O111 B4 results in increased expression of CXCL10 protein] (PMID 35681471)
- labdanolic acid methyl ester inhibits the reaction [lipopolysaccharide, Escherichia coli O111 B4 results in increased expression of CXCL10 mRNA] (PMID 22036724)
- labdanolic acid methyl ester inhibits the reaction [lipopolysaccharide, Escherichia coli O111 B4 results in increased expression of CXCL10 protein] (PMID 22036724)
- LRCH4 protein promotes the reaction [lipopolysaccharide, Escherichia coli O111 B4 results in increased expression of CXCL10 mRNA] (PMID 30523158)
- Chloroquine inhibits the reaction [lipopolysaccharide, Escherichia coli O111 B4 results in increased secretion of CXCL12 protein] (PMID 22341560)
- monodansylcadaverine inhibits the reaction [lipopolysaccharide, Escherichia coli O111 B4 results in increased secretion of CXCL12 protein] (PMID 22341560)
- N'-(3,4-dihydroxybenzylidene)-3-hydroxy-2-naphthahydrazide inhibits the reaction [lipopolysaccharide, Escherichia coli O111 B4 results in increased secretion of CXCL12 protein] (PMID 22341560)
- TICAM2 protein affects the reaction [lipopolysaccharide, Escherichia coli O111 B4 results in increased secretion of CXCL12 protein] (PMID 22341560)
- 18alpha-glycyrrhetinic acid inhibits the reaction [lipopolysaccharide, Escherichia coli O111 B4 results in increased secretion of CXCL15 protein] (PMID 21644799)
- Glycyrrhizic Acid inhibits the reaction [lipopolysaccharide, Escherichia coli O111 B4 results in increased secretion of CXCL15 protein] (PMID 21644799)
- Acetylcysteine inhibits the reaction [lipopolysaccharide, Escherichia coli O111 B4 results in increased secretion of CXCL2 protein] (PMID 21507677)
- cirsilineol inhibits the reaction [lipopolysaccharide, Escherichia coli O111 B4 results in increased expression of CXCL2 protein] (PMID 33949057)
- [FLT1 protein mutant form results in increased susceptibility to lipopolysaccharide, Escherichia coli O111 B4] which affects the expression of CXCL2 mRNA (PMID 39233289)
- lipopolysaccharide, Escherichia coli O111 B4 promotes the reaction [Cadmium Chloride results in increased expression of CXCL2 mRNA] (PMID 7536360)
- lipopolysaccharide, Escherichia coli O111 B4 promotes the reaction [RELA protein binds to CXCL2 promoter] (PMID 21507677)
- lipopolysaccharide, Escherichia coli O111 B4 promotes the reaction [roridin A results in increased expression of CXCL2 mRNA] (PMID 17483119)
- parthenolide inhibits the reaction [lipopolysaccharide, Escherichia coli O111 B4 results in increased expression of CXCL2 mRNA] (PMID 21507677)
- parthenolide inhibits the reaction [lipopolysaccharide, Escherichia coli O111 B4 results in increased secretion of CXCL2 protein] (PMID 21507677)
- [PGF protein affects the reaction [FLT1 protein mutant form results in increased susceptibility to lipopolysaccharide, Escherichia coli O111 B4]] which affects the expression of CXCL2 mRNA (PMID 39233289)
- pyrazolanthrone inhibits the reaction [lipopolysaccharide, Escherichia coli O111 B4 results in increased secretion of CXCL2 protein] (PMID 21507677)
- pyrrolidine dithiocarbamic acid inhibits the reaction [lipopolysaccharide, Escherichia coli O111 B4 results in increased secretion of CXCL2 protein] (PMID 21507677)
- roridin A promotes the reaction [lipopolysaccharide, Escherichia coli O111 B4 results in increased expression of CXCL2 mRNA] (PMID 17483119)
- SB 203580 inhibits the reaction [lipopolysaccharide, Escherichia coli O111 B4 results in increased secretion of CXCL2 protein] (PMID 21507677)
- Chloroquine inhibits the reaction [lipopolysaccharide, Escherichia coli O111 B4 results in increased secretion of CXCL9 protein] (PMID 22341560)
- MYD88 protein affects the reaction [lipopolysaccharide, Escherichia coli O111 B4 results in increased secretion of CXCL9 protein] (PMID 22341560)
- cariporide inhibits the reaction [lipopolysaccharide, Escherichia coli O111 B4 results in increased expression of CYBB mRNA] (PMID 24070585)
- cariporide inhibits the reaction [lipopolysaccharide, Escherichia coli O111 B4 results in increased expression of CYBB protein] (PMID 24070585)
- [Tetrodotoxin co-treated with cariporide] inhibits the reaction [lipopolysaccharide, Escherichia coli O111 B4 results in increased expression of CYBB mRNA] (PMID 24070585)
- [Tetrodotoxin co-treated with cariporide] inhibits the reaction [lipopolysaccharide, Escherichia coli O111 B4 results in increased expression of CYBB protein] (PMID 24070585)
- Tetrodotoxin inhibits the reaction [lipopolysaccharide, Escherichia coli O111 B4 results in increased expression of CYBB mRNA] (PMID 24070585)
- Tetrodotoxin inhibits the reaction [lipopolysaccharide, Escherichia coli O111 B4 results in increased expression of CYBB protein] (PMID 24070585)
- 2-(7-(3,4-dimethoxyphenyl)imidazo(1,2-c)pyrimidin-5-ylamino)nicotinamide inhibits the reaction [lipopolysaccharide, Escherichia coli O111 B4 results in increased expression of CYCS protein] (PMID 35681471)
- lipopolysaccharide, Escherichia coli O111 B4 results in decreased expression of and results in decreased activity of CYP2A5 protein (PMID 12499123)
- 2-(7-(3,4-dimethoxyphenyl)imidazo(1,2-c)pyrimidin-5-ylamino)nicotinamide inhibits the reaction [lipopolysaccharide, Escherichia coli O111 B4 results in decreased expression of DLG4 protein] (PMID 35681471)
- EIF2AK2 gene mutant form inhibits the reaction [lipopolysaccharide, Escherichia coli O111 B4 results in increased expression of IL12B mRNA] (PMID 10944112)
- EIF2AK2 gene mutant form inhibits the reaction [lipopolysaccharide, Escherichia coli O111 B4 results in increased expression of IL12B protein] (PMID 10944112)
- EIF2AK2 gene mutant form inhibits the reaction [lipopolysaccharide, Escherichia coli O111 B4 results in increased expression of IL6 mRNA] (PMID 10944112)
- EIF2AK2 gene mutant form inhibits the reaction [lipopolysaccharide, Escherichia coli O111 B4 results in increased expression of IL6 protein] (PMID 10944112)
- EIF2AK2 results in increased susceptibility to lipopolysaccharide, Escherichia coli O111 B4 (PMID 10944112)
- lipopolysaccharide, Escherichia coli O111 B4 promotes the reaction [roridin A results in increased expression of EIF2AK2 mRNA] (PMID 17483119)
- roridin A promotes the reaction [lipopolysaccharide, Escherichia coli O111 B4 results in increased expression of EIF2AK2 mRNA] (PMID 17483119)
- Curcumin inhibits the reaction [[Ovalbumin co-treated with lipopolysaccharide, Escherichia coli O111 B4] results in increased activity of EPX protein] (PMID 34998855)
- [Dexamethasone co-treated with Curcumin] inhibits the reaction [[Ovalbumin co-treated with lipopolysaccharide, Escherichia coli O111 B4] results in increased activity of EPX protein] (PMID 34998855)
- Dexamethasone inhibits the reaction [[Ovalbumin co-treated with lipopolysaccharide, Escherichia coli O111 B4] results in increased activity of EPX protein] (PMID 34998855)
- [Ovalbumin co-treated with lipopolysaccharide, Escherichia coli O111 B4] results in increased activity of EPX protein (PMID 34998855)
- [lipopolysaccharide, Escherichia coli O111 B4 co-treated with Okadaic Acid co-treated with Fingolimod Hydrochloride] results in increased expression of FAS mRNA (PMID 33069748)
- roridin A promotes the reaction [lipopolysaccharide, Escherichia coli O111 B4 results in increased expression of FAS mRNA] (PMID 17483119)
- Chloroquine inhibits the reaction [lipopolysaccharide, Escherichia coli O111 B4 results in increased secretion of FASL protein] (PMID 22341560)
- MYD88 protein affects the reaction [lipopolysaccharide, Escherichia coli O111 B4 results in increased secretion of FASL protein] (PMID 22341560)
- N'-(3,4-dihydroxybenzylidene)-3-hydroxy-2-naphthahydrazide inhibits the reaction [lipopolysaccharide, Escherichia coli O111 B4 results in increased secretion of FASL protein] (PMID 22341560)
- roridin A promotes the reaction [lipopolysaccharide, Escherichia coli O111 B4 results in increased expression of FASL mRNA] (PMID 17483119)
- TICAM2 protein affects the reaction [lipopolysaccharide, Escherichia coli O111 B4 results in increased secretion of FASL protein] (PMID 22341560)
- FLT1 protein mutant form results in increased susceptibility to lipopolysaccharide, Escherichia coli O111 B4 (PMID 39233289)
- [FLT1 protein mutant form results in increased susceptibility to lipopolysaccharide, Escherichia coli O111 B4] which affects the expression of IL1B mRNA (PMID 39233289)
- [FLT1 protein mutant form results in increased susceptibility to lipopolysaccharide, Escherichia coli O111 B4] which affects the expression of IL1B protein (PMID 39233289)
- [FLT1 protein mutant form results in increased susceptibility to lipopolysaccharide, Escherichia coli O111 B4] which affects the expression of IL6 mRNA (PMID 39233289)
- [FLT1 protein mutant form results in increased susceptibility to lipopolysaccharide, Escherichia coli O111 B4] which affects the expression of IL6 protein (PMID 39233289)
- [FLT1 protein mutant form results in increased susceptibility to lipopolysaccharide, Escherichia coli O111 B4] which affects the expression of KDR mRNA (PMID 39233289)
- [FLT1 protein mutant form results in increased susceptibility to lipopolysaccharide, Escherichia coli O111 B4] which affects the expression of MERTK mRNA (PMID 39233289)
- [FLT1 protein mutant form results in increased susceptibility to lipopolysaccharide, Escherichia coli O111 B4] which affects the expression of MRC1 mRNA (PMID 39233289)
- [FLT1 protein mutant form results in increased susceptibility to lipopolysaccharide, Escherichia coli O111 B4] which affects the expression of RETNLA mRNA (PMID 39233289)
- [FLT1 protein mutant form results in increased susceptibility to lipopolysaccharide, Escherichia coli O111 B4] which affects the expression of TNF mRNA (PMID 39233289)
- [FLT1 protein mutant form results in increased susceptibility to lipopolysaccharide, Escherichia coli O111 B4] which affects the expression of TNF protein (PMID 39233289)
- [FLT1 protein mutant form results in increased susceptibility to lipopolysaccharide, Escherichia coli O111 B4] which affects the expression of VEGFA mRNA (PMID 39233289)
- [FLT1 protein mutant form results in increased susceptibility to lipopolysaccharide, Escherichia coli O111 B4] which affects the secretion of IL1B protein (PMID 39233289)
- [FLT1 protein mutant form results in increased susceptibility to lipopolysaccharide, Escherichia coli O111 B4] which affects the secretion of IL6 protein (PMID 39233289)
- [FLT1 protein mutant form results in increased susceptibility to lipopolysaccharide, Escherichia coli O111 B4] which affects the secretion of TNF protein (PMID 39233289)
- N-(N-(3,5-difluorophenacetyl)alanyl)phenylglycine tert-butyl ester promotes the reaction [lipopolysaccharide, Escherichia coli O111 B4 results in increased secretion of FLT1 protein] (PMID 21843347)
- PGF protein affects the reaction [FLT1 protein mutant form results in increased susceptibility to lipopolysaccharide, Escherichia coli O111 B4] (PMID 39233289)
- [PGF protein affects the reaction [FLT1 protein mutant form results in increased susceptibility to lipopolysaccharide, Escherichia coli O111 B4]] which affects the expression of IL1B mRNA (PMID 39233289)
- [PGF protein affects the reaction [FLT1 protein mutant form results in increased susceptibility to lipopolysaccharide, Escherichia coli O111 B4]] which affects the expression of IL6 mRNA (PMID 39233289)
- [PGF protein affects the reaction [FLT1 protein mutant form results in increased susceptibility to lipopolysaccharide, Escherichia coli O111 B4]] which affects the expression of TNF mRNA (PMID 39233289)
- 5,6,7-trimethoxyflavone inhibits the reaction [lipopolysaccharide, Escherichia coli O111 B4 affects the localization of FOS protein] (PMID 24161485)
- [Aluminum co-treated with Copper] inhibits the reaction [lipopolysaccharide, Escherichia coli O111 B4 affects the localization of FOS protein] (PMID 23690655)
- Drugs, Chinese Herbal inhibits the reaction [lipopolysaccharide, Escherichia coli O111 B4 results in increased expression of FOS protein] (PMID 23178662)
- lipopolysaccharide, Escherichia coli O111 B4 results in increased expression of and affects the localization of FOS protein (PMID 25913072)
- pipoxolan inhibits the reaction [lipopolysaccharide, Escherichia coli O111 B4 affects the localization of FOS protein] (PMID 32677756)
- imoxin inhibits the reaction [lipopolysaccharide, Escherichia coli O111 B4 results in increased expression of and results in decreased phosphorylation of FOXO1 protein] (PMID 30548229)
- lipopolysaccharide, Escherichia coli O111 B4 results in increased expression of and results in decreased phosphorylation of FOXO1 protein (PMID 30548229)
- [diallyl disulfide co-treated with lipopolysaccharide, Escherichia coli O111 B4] results in increased expression of GCLC protein (PMID 34896185)
- diallyl disulfide inhibits the reaction [lipopolysaccharide, Escherichia coli O111 B4 results in decreased expression of GCLC mRNA] (PMID 34896185)
- diallyl disulfide inhibits the reaction [lipopolysaccharide, Escherichia coli O111 B4 results in decreased expression of GCLC protein] (PMID 34896185)
- NFE2L2 protein affects the reaction [diallyl disulfide inhibits the reaction [lipopolysaccharide, Escherichia coli O111 B4 results in decreased expression of GCLC mRNA]] (PMID 34896185)
- NFE2L2 protein affects the reaction [lipopolysaccharide, Escherichia coli O111 B4 results in decreased expression of GCLC mRNA] (PMID 34896185)
- diallyl disulfide promotes the reaction [lipopolysaccharide, Escherichia coli O111 B4 results in increased expression of GCLM mRNA] (PMID 34896185)
- NFE2L2 protein affects the reaction [diallyl disulfide promotes the reaction [lipopolysaccharide, Escherichia coli O111 B4 results in increased expression of GCLM mRNA]] (PMID 34896185)
- NFE2L2 protein affects the reaction [lipopolysaccharide, Escherichia coli O111 B4 results in increased expression of GCLM mRNA] (PMID 34896185)
- GPR55 gene mutant form affects the susceptibility to lipopolysaccharide, Escherichia coli O111 B4 (PMID 30465881)
- [GPR55 gene mutant form affects the susceptibility to lipopolysaccharide, Escherichia coli O111 B4] which results in decreased expression of H2-DMA mRNA (PMID 30465881)
- [GPR55 gene mutant form affects the susceptibility to lipopolysaccharide, Escherichia coli O111 B4] which results in increased expression of ICAM1 mRNA (PMID 30465881)
- [GPR55 gene mutant form affects the susceptibility to lipopolysaccharide, Escherichia coli O111 B4] which results in increased expression of TICAM2 mRNA (PMID 30465881)
- Dextromethorphan inhibits the reaction [[lipopolysaccharide, Escherichia coli O111 B4 co-treated with Galactosamine] results in increased activity of GPT protein] (PMID 30822415)
- diallyl disulfide inhibits the reaction [lipopolysaccharide, Escherichia coli O111 B4 results in increased activity of GPT protein] (PMID 34896185)
- dimethylglycine inhibits the reaction [lipopolysaccharide, Escherichia coli O111 B4 results in increased expression of GPT protein] (PMID 27171376)
- [lipopolysaccharide, Escherichia coli O111 B4 co-treated with Galactosamine] results in increased activity of GPT protein (PMID 30822415)
- [Ovalbumin co-treated with lipopolysaccharide, Escherichia coli O111 B4] results in increased activity of GPT protein (PMID 34998855)
- [Dexamethasone co-treated with Curcumin] inhibits the reaction [[Ovalbumin co-treated with lipopolysaccharide, Escherichia coli O111 B4] results in increased expression of GSDMD protein] (PMID 34998855)
- [lipopolysaccharide, Escherichia coli O111 B4 co-treated with Adenosine Triphosphate] results in increased cleavage of GSDMD protein (PMID 36577999)
- [lipopolysaccharide, Escherichia coli O111 B4 co-treated with Imiquimod] results in increased cleavage of GSDMD protein (PMID 36577999)
- [lipopolysaccharide, Escherichia coli O111 B4 co-treated with Nigericin] results in increased cleavage of GSDMD protein (PMID 36577999)
- [lipopolysaccharide, Escherichia coli O111 B4 co-treated with Uric Acid] results in increased cleavage of GSDMD protein (PMID 36577999)
- lonidamine inhibits the reaction [[lipopolysaccharide, Escherichia coli O111 B4 co-treated with Adenosine Triphosphate] results in increased cleavage of GSDMD protein] (PMID 36577999)
- lonidamine inhibits the reaction [[lipopolysaccharide, Escherichia coli O111 B4 co-treated with Imiquimod] results in increased cleavage of GSDMD protein] (PMID 36577999)
- lonidamine inhibits the reaction [[lipopolysaccharide, Escherichia coli O111 B4 co-treated with Nigericin] results in increased cleavage of GSDMD protein] (PMID 36577999)
- lonidamine inhibits the reaction [[lipopolysaccharide, Escherichia coli O111 B4 co-treated with Uric Acid] results in increased cleavage of GSDMD protein] (PMID 36577999)
- [Ovalbumin co-treated with lipopolysaccharide, Escherichia coli O111 B4] results in increased expression of GSDMD protein (PMID 34998855)
- dimethylglycine inhibits the reaction [lipopolysaccharide, Escherichia coli O111 B4 results in decreased activity of GSR protein] (PMID 27171376)
- [Formaldehyde affects the susceptibility to lipopolysaccharide, Escherichia coli O111 B4] which affects the expression of HIF1A protein (PMID 37638564)
- SYP-5 compound affects the reaction [[Formaldehyde affects the susceptibility to lipopolysaccharide, Escherichia coli O111 B4] which affects the expression of HIF1A protein] (PMID 37638564)
- wogonin inhibits the reaction [lipopolysaccharide, Escherichia coli O111 B4 results in increased expression of HIF1A protein] (PMID 26213241)
- [lipopolysaccharide, Escherichia coli O111 B4 co-treated with Adenosine Triphosphate] results in increased expression of HK2 mRNA (PMID 36577999)
- [lipopolysaccharide, Escherichia coli O111 B4 co-treated with Adenosine Triphosphate] results in increased expression of HK2 protein (PMID 36577999)
- angelicae sinensis extract inhibits the reaction [lipopolysaccharide, Escherichia coli O111 B4 affects the localization of and results in increased secretion of HMGB1 protein] (PMID 16424112)
- lipopolysaccharide, Escherichia coli O111 B4 affects the localization of and results in increased secretion of HMGB1 protein (PMID 16424112)
- lipopolysaccharide, Escherichia coli O111 B4 results in increased secretion of and affects the localization of HMGB1 protein (PMID 19265175)
- lipopolysaccharide, Escherichia coli O111 B4 results in increased secretion of and results in increased expression of HMGB1 protein (PMID 21843347)
- N-(N-(3,5-difluorophenacetyl)alanyl)phenylglycine tert-butyl ester inhibits the reaction [lipopolysaccharide, Escherichia coli O111 B4 results in increased secretion of HMGB1 protein] (PMID 21843347)
- Quercetin inhibits the reaction [lipopolysaccharide, Escherichia coli O111 B4 affects the localization of HMGB1 protein] (PMID 19265175)
- Quercetin inhibits the reaction [lipopolysaccharide, Escherichia coli O111 B4 results in increased expression of HMGB1 protein] (PMID 19265175)
- Quercetin inhibits the reaction [lipopolysaccharide, Escherichia coli O111 B4 results in increased secretion of and affects the localization of HMGB1 protein] (PMID 19265175)
- Resveratrol affects the reaction [lipopolysaccharide, Escherichia coli O111 B4 results in increased expression of HMGB1 mRNA] (PMID 24802390)
- Resveratrol inhibits the reaction [lipopolysaccharide, Escherichia coli O111 B4 results in increased expression of HMGB1 protein] (PMID 24802390)
- Wortmannin inhibits the reaction [lipopolysaccharide, Escherichia coli O111 B4 results in increased secretion of and affects the localization of HMGB1 protein] (PMID 19265175)
- Curcumin promotes the reaction [lipopolysaccharide, Escherichia coli O111 B4 results in increased expression of HMOX1 mRNA] (PMID 25387343)
